Relations of Homo sapiens PADI4 in Comparative Toxicogenomics Database, through Pathway Commons
Gene-to-gene relations here were derived automatically, often by joining two papers through a shared chemical. They need not mean that one gene acts on the other.

PADI4 has its expression controlled by ESR2.
PADI4 is affected by 1-chloro-2,4-dinitrobenzene; 17beta-estradiol [PMID 19484750, 20404318, 31614463]; 9-cis-retinoic acid [PMID 15964820]; Aflatoxin B2 alpha [PMID 30157460]; Calcimycin [PMID 29425503]; FR900359 [PMID 37730182]; aflatoxin B1 [PMID 27153756]; all-trans-retinoic acid [PMID 33167477]; benzo[a]pyrene [PMID 27901495]; bisphenol A [PMID 31601247]; clothianidin [PMID 31626844]; dimethyl sulfoxide [PMID 15964820, 29425503]; doxorubicin [PMID 29425503]; formaldehyde [PMID 28937961]; fulvestrant [PMID 31601247]; lead(0) [PMID 19921347]; paraquat [PMID 34097952]; sulforaphane [PMID 26833863]; valproic acid [PMID 29154799].